EC 1.11.1.6: catalase (BRENDA) (part 11 of 14)
Reaction: 2 H2O2

pH range:
- no catalytic activity at pH 9.0; Burkholderia cenocepacia [Charalabous 2007]
- 3-10 (pH-profile, TvC-I); Trigonopsis variabilis [Monti 2003]
- 3-11 (about 40% of maximal activity at pH 3 and at pH 10); Rhodospirillum rubrum [Kang 2006]
- 3-11 (activity range); Oryza sativa [Ray 2012]
- 3-12 (activity range, 53.4% of maximal activity at pH 4.0, 18.4% at pH 3.0); Psychrobacter piscatorii [Kimoto 2012]
- 4-10; Pyrobaculum calidifontis [Amo 2002]
- 4-10 (activity within); Neurospora crassa [Jacob 1979a]
- 4-10 (pH-profile, TvC-II); Trigonopsis variabilis [Monti 2003]
- 4-12 (the purified CatP is stable and yields similar activity from pH 4.0 to 12.0); Paracoccidioides brasiliensis [Chagas 2010]
- 4-5 (loss of most of the activity); Bacillus subtilis [Yu 2016]
- 4-6 (peroxidase activity); Escherichia coli [Varnado 2004]
- 4-9; Gluconobacter oxydans [Yamaguchi 2011]
- 4.5-10.5 (above 90% of maximum activity); Haliotis discus discus [Ekanayake 2008]
- 5-10; Oceanobacillus oncorhynchi, Scedosporium boydii [Calandrelli 2008, Mina 2015]
- 5-10 (activit range); Paracoccus denitrificans [Hilbers 2013]
- 5-11; Serratia marcescens [Zeng 2011]
- 5-11 (more than 50% of maximum activity within); Rhodospirillum rubrum [Lee 2007]
- 5-8; Bacillus subtilis [Shi 2008]
- 5-9 (activity range, free enzyme and immobilized enzyme on nanoparticles); Aspergillus niger [Preety 2014]
- 5-9 (activity within); Kloeckera sp. [Mozaffar 1986]
- 5-9 (more than 60% of catalase maximum activity within); Mycothermus thermophilus [Sutay Kocabas 2008]
- 5.5-8.5; Burkholderia cenocepacia [Charalabous 2007]
- 6-10; Thermus brockianus [Thompson 2003]
- 6-11; Bacillus sp. (in: Bacteria) [Wang 2008]
- 6-7.5 (the activity of Eupergit C-immobilized catalase remains almost constant for pH values 6.0-7.5 whereas this is not case for the free catalase); Bos taurus [Alptekin 2010]
- 6-8 (catalase activity); Escherichia coli [Varnado 2004]
- 6-8 (more than 80% of catalase maximum activity within); Mycothermus thermophilus [Sutay Kocabas 2008]
- 6-8.5 (activity within); Capra capra [Miyahara 1978]
- 6-9 (rapid drop of activity below pH 6.0 and above pH 9.0); Xanthomonas campestris [Chauvatcharin 2003]
- 6.5-10 (high activity within); Halobacterium salinarum [Brown-Peterson 1995]
- 7-12; Bacillus subtilis [Yu 2016]
- 8-12 (raspid decrease in activity below and above); Acinetobacter sp. YS0810 [Fu 2014]

Temperature optimum:
- 15 °C (cold-adapted enzyme); Penicillium cyclopium [Fiedurek 2003]
- 20 °C; Serratia marcescens [Zeng 2011]
- 22 °C (assay at room temperature); Escherichia coli [Varnado 2004]
- 23 °C (assay at room temperature); Bos taurus [Krych 2013]
- 23 °C (highest specific activity); Ruegeria pomeroyi DSS-3 [Jeoung 2007]
- 25 °C; Bacillus sp. (in: Bacteria), Oryza sativa [Wang 2008, Ray 2012]
- 25 °C (assay at); Trigonopsis variabilis, Helicobacter pylori, Bacillus anthracis, Psychrobacter piscatorii [Monti 2003, Harris 2003, Rahi 2011, Kimoto 2012]
- 25 °C (free enzyme); Bos taurus [Alptekin 2009, Alptekin 2010]
- 25 °C (immobilized enzyme); Bos taurus [Tuekel 2013]
- 30 °C; Beta vulgaris var. cicla, Rhodospirillum rubrum, Protaetia brevitarsis [Dincer 2001, Kang 2006, Kim 2008, Lee 2007]
- 30 °C (assay at); Talaromyces piceae, Bombyx mori [Eremin 2004, Nabizadeh 2011]
- 30 °C (catalase activity); Bacillus sp. (in: Bacteria), Mycobacterium sp. [Ogawa 2004, Ro 2003]
- 30 °C (in 10 mM phosphate buffered saline); Talaromyces piceae [Eremin 2008]
- 30-37 °C; Haliotis discus discus [Ekanayake 2008]
- 35 °C; Vibrio vulnificus [Pei 2017]
- 35 °C (free enzyme and immobilized enzyme on nanoparticles); Aspergillus niger [Preety 2014]
- 35 °C (immobilized catalase onto controlled pore glass); Bos taurus [Alptekin 2009]
- 37 °C; Pigmentiphaga sp. DL-8 [Dong 2015]
- 37 °C (assay at); Xanthomonas campestris, Escherichia coli [Chauvatcharin 2003, Andre 2013]
- 37-42 °C; Bacillus subtilis [Yu 2016]
- 40 °C; Vibrio rumoiensis, Bacillus subtilis, Oceanobacillus oncorhynchi, Vigna mungo, Bifidobacterium asteroides [Yumoto 2000, Shi 2008, Calandrelli 2008, Kandukuri 2012, Hayashi 2013]
- 40 °C (Eupergit C-immobilized catalase); Bos taurus [Alptekin 2010]
- 40 °C (assay at); Paracoccus denitrificans [Hilbers 2013]
- 40 °C (both wild-type and mutant S2W); Anopheles gambiae [DeJong 2007]
- 40 °C (peroxidase activity); Halobacterium salinarum, Mycobacterium sp. [Brown-Petersen 1993, Ro 2003]
- 50 °C (catalase activity); Halobacterium salinarum [Brown-Petersen 1993]
- 54 °C; Cereibacter sphaeroides [Terzenbach 1998]
- 60 °C; Acinetobacter sp. YS0810, Ureibacillus thermosphaericus [Fu 2014, Jia 2017]
- 60 °C (assay at); Mycothermus thermophilus [Yuzugullu 2013]
- 60 °C (more than 70% of catalase maximum activity within); Mycothermus thermophilus [Sutay Kocabas 2008]
- 60 °C (peroxidase activity); Bacillus sp. (in: Bacteria) [Ogawa 2004]
- 60-70 °C; Geobacillus sp. B1 [Jia 2016]
- 70 °C; Thermoascus aurantiacus [Wang 1998]
- 90 °C; Thermus brockianus [Thompson 2003]
- 90 °C (at pH 7.0); Pyrobaculum calidifontis [Amo 2002]

Temperature range:
- the enzyme has 78% activity at 0°C; Serratia marcescens [Zeng 2011]
- 10-40 °C (activity range); Oryza sativa [Ray 2012]
- 15-75 °C (activity range, free enzyme and immobilized enzyme on nanoparticles); Aspergillus niger [Preety 2014]
- 20-55 °C; Rhodospirillum rubrum [Lee 2007]
- 20-80 °C (20°C: about 75% of maximal activity, 80°C: about 65% of maximal activity); Rhodospirillum rubrum [Kang 2006]
- 25-35 °C (high relative activity in the temperature range of 25-35°C); Bos taurus [Alptekin 2009]
- 30-100 °C (range of significant activity); Pyrobaculum calidifontis [Amo 2002]
- 30-60 °C; Oceanobacillus oncorhynchi [Calandrelli 2008]
- 30-60 °C (activity in presence of ethanol-1,2-diol, overview); Bos taurus [Cantemir 2013]
- 30-75 °C; Mycothermus thermophilus [Sutay Kocabas 2008]
- 30-94 °C (inactive at 20°C); Thermus brockianus [Thompson 2003]
- 37 °C; Homo sapiens [Aebi 1983]
- 37 °C (activity within); Homo sapiens [Aebi 1984]
- 37-70 °C (slight decrease in activity compared to temperature optimum); Haliotis discus discus [Ekanayake 2008]
- 40-70 °C (more than 80% of maximum activity); Acinetobacter sp. YS0810 [Fu 2014]
- 60 °C (45% of maximum activity); Rhodospirillum rubrum [Lee 2007]

pI:
- 4.2 (isoelectric focusing); Bacillus sp. (in: Bacteria), Scedosporium boydii [Wang 2008, Mina 2015]
- 4.5 (isoelectric focusing); Thermoascus aurantiacus [Wang 1998]
- 4.9; Talaromyces piceae [Eremin 2004]
- 4.9 (isoelectric focusing); Mycobacterium sp. [Ro 2003]
- 5 (isoelectric focusing); Mycothermus thermophilus [Sutay Kocabas 2008]
- 5.4 (isoelectric focusing); Bos taurus [Alptekin 2010]
- 6 (isoelectric focusing); Paracoccidioides brasiliensis [Moreira 2004]
- 6.1 (calculated from amino acid sequence); Paracoccidioides brasiliensis [Chagas 2008]
- 6.2 (isoelectric focusing); Paracoccidioides brasiliensis [Chagas 2010]
- 6.4 (calculated); Phytophthora nicotianae [Blackman 2008]
- 6.5 (calculated); Phytophthora nicotianae [Blackman 2008]
- 6.9 (sequence calculation); Eriocheir sinensis, Portunus trituberculatus [Wang 2013, Chen 2012]
- 8.7 (calculated); Phytophthora nicotianae, Vibrio vulnificus [Blackman 2008, Pei 2017]

pH stability:
- HTHP is stable under a wide range of pH values; Ruegeria pomeroyi DSS-3 [Jeoung 2007]
- 1-2 (TvC-I, half-life: at least 50 h); Trigonopsis variabilis [Monti 2003]
- 1-3 (TvC-I, half-life: about 2 h); Trigonopsis variabilis [Monti 2003]
- 10 (4°C for 3 h, 95% residual activity); Acinetobacter sp. YS0810 [Fu 2014]
- 10 (60°C, stable); Ureibacillus thermosphaericus [Jia 2017]
- 10 (70°C, half-life: 360 h); Thermus brockianus [Thompson 2003]
- 11 (4°C for 3 h, 78% residual activity); Acinetobacter sp. YS0810 [Fu 2014]
- 11 (inactivation above); Capra capra [Miyahara 1978]
- 11 (purified native enzyme, 15 min, 60°C, complete inactivation); Psychrobacter piscatorii [Kimoto 2012]
- 2 (and below, TvC-I is rapidly inactivated); Trigonopsis variabilis [Monti 2003]
- 3 (TvC-I, half-life: at least 50 h); Trigonopsis variabilis [Monti 2003]
- 3 (inactivation); Pseudomonas aeruginosa [Brown 1995]
- 3 (more than 60% of the original activity is retained after treatment at pH 3.0 and 40°C for 1 h); Gluconobacter oxydans [Yamaguchi 2011]
- 3 (no activity below); Vibrio rumoiensis [Yumoto 2000]
- 3.8-7.8 (approximately 20% activity is observed at pH 3.8 followed by a steady rise of activity as the pH is increased to 7.8 (100% activity)); Paracoccidioides brasiliensis [Chagas 2010]
- 4 (inactivation below); Neurospora crassa, Capra capra [Jacob 1979a, Miyahara 1978]
- 4 (purified native enzyme, 15 min, inactivation); Vigna mungo [Kandukuri 2012]
- 4-10 (TvC-II is rapidly inactivated below pH 4.0 and above pH 10.0, at pH 6.0-10.0 the half-life is approximately 20 h, at pH 5.0 it is 45 h, at pH 4.0 77 h); Trigonopsis variabilis [Monti 2003]
- 4-11 (24 h, more than 60% residual activity); Pigmentiphaga sp. DL-8 [Dong 2015]
- 4-11 (stable within, enzyme from acatalasemic dog liver has a stability range from pH 6-9); Canis lupus familiaris [Nakamura 2000]
- 4-5 (residual activity); Vibrio rumoiensis [Yumoto 2000]
- 4.5 (purified native enzyme, 15 min, 60°C, complete inactivation); Psychrobacter piscatorii [Kimoto 2012]
- 5-10 (the enzyme is stable in the pH range of 5.0 to 10.0 after 1 h of treatment at 40°C); Oceanobacillus oncorhynchi [Calandrelli 2008]
- 5-13; Thermoascus aurantiacus [Wang 1998]
- 5.2-10.7 (stable within); Komagataella pastoris [Potapovich 2001]
- 6 9 maximum stability within, isoform Cat-3; Zea mays [Chandlee 1983]
- 6-10 (purified native enzyme, stable, best at pH 7.0); Vigna mungo [Kandukuri 2012]
- 6-10 (stable within); Bacillus subtilis [Yu 2016]
- 6-11 (over 80% remaining activity after 1 h at 30°C); Bacillus sp. (in: Bacteria) [Ogawa 2004]
- 6-12; Acinetobacter sp. YS0810 [Fu 2014]
- 6-8 (stable for 60 min at 25°C, stability in basic media lower than in acidic media); Beta vulgaris var. cicla [Dincer 2001]
- 7 (24 h, more than 90% of initial activity); Mycothermus thermophilus [Sutay Kocabas 2008]
- 7 (rapid inactivation below); Lens culinaris [Schiefer 1976]
- 7 10 maximum stability within, isoform Cat-1; Zea mays [Chandlee 1983]
- 7 11 maximum stability within, isoform Cat-2; Zea mays [Chandlee 1983]
- 8 (purified native enzyme, 15 min, 60°C, most stable at); Psychrobacter piscatorii [Kimoto 2012]
- 9 (70°C, half-life: 510 h); Thermus brockianus [Thompson 2003]
- 9 (85% remaining activity after 20 h at 30°C); Bacillus sp. (in: Bacteria) [Ogawa 2004]
- 9 (immobilized catalase onto controlled pore glass retains 80% of its maximum activity at pH 9.0, while free catalase retains only 40% of its maximum activity at pH 9.0); Bos taurus [Alptekin 2009]
- 9 (optimal stability value); Lens culinaris [Schiefer 1976]

Thermal stability:
- high thermal stability. HTHP is stable under a wide range of temperatures. Thermal unfolding is measured up to 110°C and in the presence of high concentrations of guanidinium hydrochloride. The melting point of HTHP is estimated to be around 130°C. Catalatic activity is tested after incubation for 10 min at 85°C and 90°C and is found to be reduced by less than 5% under both conditions; Ruegeria pomeroyi DSS-3 [Jeoung 2007]
- 100 °C (half-life: 50 min); Pyrobaculum calidifontis [Amo 2002]
- 100 °C (isoform Cat-1, half-life: 70 min); Neurospora crassa [Peraza 2002]
- 20-60 °C; Rhodospirillum rubrum [Kang 2006]
- 25-70 °C (when the extract is incubated at specified temperature (25-70°C) for various length of time (5-30 min) then tested at room temperature a decrease in catalase activity is found at temperature above 50, 60, and 70°C for pHs of 6.5, 10.0, and 4.5, respectively. After heating at 70°C for 30 min, catalase activity loses about 40, 60, and 75% of the original activity at pH 4.5, 10.0, and 6.5, respectively.); Brassica oleracea [Tayefi-Nasrabadi 2008b]
- 30 °C (10 min, loss of 20% activity); Xanthomonas campestris [Chauvatcharin 2003]
- 30 °C (50% loss of activity in 30 min); Cereibacter sphaeroides [Terzenbach 1998]
- 30 °C (85% remaining peroxidase activity after 20 h at pH 9.0); Bacillus sp. (in: Bacteria) [Ogawa 2004]
- 30-60 °C (thermoinactivation kinetics in the presence or absence of substrate H2O2, overview); Bos taurus [Cantemir 2013]
- 35-40 °C (slightly suppressed activity); Vibrio rumoiensis [Yumoto 2000]
- 35-50 °C (the half-lives of free catalase at 35 and 50°C were 9.0 and 6.7 h, respectively and these correspondingly are 70.0 and 9.7 h for immobilized catalase onto controlled pore glass); Bos taurus [Alptekin 2009]
- 37 °C (2h, 80% residual activity); Vibrio vulnificus [Pei 2017]
- 37 °C (enzyme in homogenous aqueous solution: half-life is 19.0 h, enzyme in aqueous solution with Brij 35: half-life is 17.5 h, enzyme in reverse micelles of 0.1 M Brij 30 in n-heptane: half-life is 14.5 h); Bos taurus [Gebicka 2004]
- 40 °C (1 h, 60% residual activity); Haliotis discus discus [Ekanayake 2008]
- 40 °C (10 h, more than 50% residual activity); Pigmentiphaga sp. DL-8 [Dong 2015]
- 40 °C (15 h, incubation below 40°C, retains most of its activity. Activity is quickly lost above 40°C); Bacillus subtilis [Shi 2008]
- 40 °C (inactivation above); Escherichia coli, Rhodobacter capsulatus [Nadler 1986]
- 40 °C (purified native enzyme, 15 min, stable); Vigna mungo [Kandukuri 2012]
- 40 °C (stable up to, a sharp decline in activity above); Oryza sativa [Ray 2012]
- 40-50 °C (the half lives of free catalase at 40 and 50°C are 9.0 and 6.7 h, respectively, and correspondingly 29.1 and 4.8 h for Eupergit C-immobilized catalase); Bos taurus [Alptekin 2010]
- 40-60 °C (the enzyme is stable for 24 h at 40°C with a half-life of 4 h 60°C, at 50°C the half life is about 18 h); Oceanobacillus oncorhynchi [Calandrelli 2008]
- 45 °C (30% loss of activity in 30 min, enzyme from acatalasemic liver has 70% loss of activity in 30 min); Canis lupus familiaris [Nakamura 2000]
- 45 °C (40 min, 40% residual activity); Vibrio vulnificus [Pei 2017]
- 45 °C (60 min, 17% decreased activity); Penicillium cyclopium [Fiedurek 2003]
- 45 °C (stable up to); Halobacterium salinarum [Brown-Peterson 1995]
- 50 °C; Rhodobacter capsulatus [Nadler 1986]
- 50 °C (1 h, 78% residual activity); Bacillus subtilis [Yu 2016]
- 50 °C (155% activation during transfer from 4°C in 5 min); Micrococcus luteus [Nadler 1986]
- 50 °C (188% activation during transfer from 4°C in 5 min); Rhodospirillum rubrum [Nadler 1986]
- 50 °C (enzyme in homogenous aqueous solution: half-life is 35 min, enzyme in aqueous solution with Brij 35: half-life is 12 min, enzyme in reverse micelles of 0.1 M Brij 30 in n-heptane: half-life is 77 min); Bos taurus [Gebicka 2004]
- 50 °C (half-life: 30 min); Beta vulgaris var. cicla [Dincer 2001]
- 50 °C (loss of both catalase-peroxidase activities); Rhodobacter capsulatus [Hochman 1987]
- 50 °C (purified native enzyme, half-life is 7.5 h); Vigna mungo [Kandukuri 2012]
- 50 °C (rapid inactivation above); Haliotis discus discus [Ekanayake 2008]
- 50-60 °C (65% residual activity after 15 min at 50°C, 54% residual activity after 30 min at 50°C, 43% residual activity after 40 min at 50°C, 12% residual activity after 15 min of preincubation at 60°C, preincubation at 65°C for 10 min results in complete loss of activity); Bacillus sp. (in: Bacteria) [Wang 2008]
- 55 °C (10 min, loss of 50% activity); Xanthomonas campestris [Chauvatcharin 2003]
- 55 °C (6% activity remaining); Oryza sativa [Ray 2012]
- 55 °C (TvC-I and TvC-II, rapid inactivation); Trigonopsis variabilis [Monti 2003]
- 55 °C (stable up to); Methanosarcina barkeri [Shima 1999]
- 58 °C (1 h, 83% reduction in activity); Pseudomonas aeruginosa [Brown 1995]
- 60 °C (1 h, 19% residual activity); Bacillus subtilis [Yu 2016]
- 60 °C (1 h, 94.7% residual activity); Geobacillus sp. B1 [Jia 2016]
- 60 °C (1 h, complete loss of activity); Pseudomonas aeruginosa [Brown 1995]
- 60 °C (1 min, loss of over 80% of both activities); Mycobacterium sp. [Ro 2003]
- 60 °C (60 min, loss of 60% activity); Penicillium cyclopium [Fiedurek 2003]
- 60 °C (78% residual activity at pH 7.0 under 60?C for 30 min); Acinetobacter sp. YS0810 [Fu 2014]
- 60 °C (half-life: 10 min); Beta vulgaris var. cicla [Dincer 2001]
- 60 °C (pH 10.0, 1 h, 70% residual activity); Ureibacillus thermosphaericus [Jia 2017]
- 60 °C (pH 8.5, stable up to, catalase and peroxidase activities); Bacillus sp. (in: Bacteria) [Ogawa 2004]
- 60-70 °C (at 60°C, the enzyme is stable for 240 min, at 65°C the enzyme retains more than 55% of its activity by incubating the enzyme at pH 7.0 after 225 min, at 70°C, the enzyme can retain 57% of its initial activity after incubating at pH 7.0 for 90 min); Serratia marcescens [Zeng 2011]
- 65 °C (half-life: 1 min); Helicobacter pylori, Listeria seeligeri [Switala 2002]
- 65 °C (half-life: 10 min); Bordetella pertussis [Switala 2002]
- 65 °C (half-life: 12 h); Escherichia coli [Switala 2002]
- 65 °C (half-life: 12 min); Serratia marcescens [Switala 2002]
- 65 °C (half-life: 12 s); Homo sapiens, Pseudomonas syringae [Switala 2002]
- 65 °C (half-life: 14 min); Aspergillus niger, Proteus mirabilis [Switala 2002]
- 65 °C (half-life: 18 s); Bos taurus, Xanthomonas campestris [Switala 2002]
- 65 °C (half-life: 3 s); Pseudomonas aeruginosa [Switala 2002]
- 65 °C (half-life: 4 min); Brucella abortus [Switala 2002]
- 65 °C (half-life: 5 min); Bacteroides fragilis [Switala 2002]
- 65 °C (half-life: 6 min); Micrococcus luteus [Switala 2002]
- 65 °C (half-life: 6 s); Saccharomyces cerevisiae [Switala 2002]
- 68 °C (5 min, no loss of activity); Scedosporium boydii [Mina 2015]
- 70 °C (1.5fold activation for isoenzyme HPII, inactivation for isoenzymes HPI-A, HPI-B); Escherichia coli [Meir 1985]
- 70 °C (20 min, complete loss of activity); Haliotis discus discus [Ekanayake 2008]
- 70 °C (30 min, 40% loss of activity for the first, 60% loss for the second, and 75% for the third isoform, respectively); Brassica oleracea var. gongylodes [Tayefi-Nasrabadi 2008a]
- 70 °C (30 min, almost complete inactivation); Acinetobacter sp. YS0810 [Fu 2014]
- 70 °C (50% of activity retained for peroxidase activity); Halobacterium salinarum [Brown-Petersen 1993]
- 70 °C (70% decreased activity); Bacillus sp. (in: Bacteria) [Ogawa 2004]
- 70 °C (purified native enzyme, 15 min, inactivation); Vigna mungo [Kandukuri 2012]
- 70 °C (the enzyme retains full activity after incubation for 30 min at 70°C); Gluconobacter oxydans [Yamaguchi 2011]
- 80 °C (5 min, 80% loss of activity); Scedosporium boydii [Mina 2015]
- 80 °C (60 min, inactivation); Penicillium cyclopium [Fiedurek 2003]
- 80 °C (95% decreased activity); Bacillus sp. (in: Bacteria) [Ogawa 2004]
- 80 °C (complete loss of activity); Cereibacter sphaeroides [Terzenbach 1998]
- 80 °C (pH 8.0, half-life: 330 h); Thermus brockianus [Thompson 2003]
- 80 °C (stable up to); Thermoascus aurantiacus [Wang 1998]
- 90 °C (catalase activity stable up to); Halobacterium salinarum [Brown-Petersen 1993]
- 90 °C (half-life: 432 min); Pyrobaculum calidifontis [Amo 2002]
- 90 °C (pH 8.0, half-life: 3 h); Thermus brockianus [Thompson 2003]
- 95 °C (half-life: 114 min); Pyrobaculum calidifontis [Amo 2002]

References:
[Peraza 2002] Peraza, L.; Hansberg, W. Neurospora crassa catalases, singlet oxygen and cell differentiation (2002), Biol. Chem., 383, 569-575.
[Potapovich 2001] Potapovich, M.V.; Eryomin, A.N.; Artzukevich, I.M.; Chernikevich, I.P.; Metelitza, D.I. Isolation, purification, and characterization of catalase from the methylotrophic yeast Pichia pastoris (2001), Biochemistry (Moscow), 66, 646-657.
[Dincer 2001] Dincer, A.; Aydemir, T. Purification and characterization of catalase from chard (Beta vulgaris var. cicla) (2001), J. Enzyme Inhib., 16, 165-175.
[Nakamura 2000] Nakamura, K.; Watanabe, M.; Sasaki, Y.; Ikeda, T. Purification and characterization of liver catalase in acatalasemic beagle dog: comparison with normal dog liver catalase (2000), Int. J. Biochem. Cell Biol., 32, 89-98.
[Yumoto 2000] Yumoto, I.; Ichihashi, D.; Iwata, H.; Istokovics, A.; Ichise, N.; Matsuyama, H.; Okuyama, H.; Kawasaki, K. Purification and characterization of a catalase from the facultatively psychrophilic bacterium Vibrio rumoiensis S-1T exhibiting high catalyse activity (2000), J. Bacteriol., 182, 1903-1909.
[Shima 1999] Shima, S.; Netrusov, A.; Sordel, M.; Wicke, M.; Hartmann, G.C.; Thauer, R.K. Purification, characterization, and primary structure of a monofunctional catalase from Methanosarcina barkeri (1999), Arch. Microbiol., 171, 317-323.
[Terzenbach 1998] Terzenbach, D.P.; Blaut, M. Purification and characterization of a catalase from the nonsulfur phototrophic bacterium Rhodobacter sphaeroides ATH 2.4.1 and its role in the oxidative stress response (1998), Arch. Microbiol., 169, 503-508.
[Brown-Peterson 1995] Brown-Peterson, N.J.; Salin, M.L. Purification and characterization of a mesohalic catalase from the halophilic bacterium Halobacterium halobium (1995), J. Bacteriol., 177, 378-384.
[Brown-Petersen 1993] Brown-Petersen, N.J.; Salin, M.L. Purification of a catalase-peroxidase from Halobacterium halobium: Characterization of some unique properties of the halophilic enzyme (1993), J. Bacteriol., 175, 4197-4202.
[Hochman 1987] Hochman, A.; Shemesh, A. Purification and characterization of a catalase-peroxidase from the photosynthetic bacterium Rhodopseudomonas capsulata (1987), J. Biol. Chem., 262, 6871-6876.
[Mozaffar 1986] Mozaffar, S.; Ueda, M.; Kitatsuji, K.; Shimizu, S.; Osumi, M.; Tanaka, A. Properties of catalase purified from a methanol-grown yeast, Kloeckera sp. 2201 (1986), Eur. J. Biochem., 155, 527-531.
[Nadler 1986] Nadler, V.; Goldberg, I.; Hochman, A. Comparative study of bacterial catalases (1986), Biochim. Biophys. Acta, 882, 234-241.
[Meir 1985] Meir, E.; Yagil, E. Further characterization of the two catalses Escherichia coli (1985), Curr. Microbiol., 12, 315-320.
[Aebi 1984] Aebi, H.E. Catalase in vitro (1984), Methods Enzymol., 105, 121-126.
[Aebi 1983] Aebi, H.E. Catalase. Hydrogen-peroxide:hydrogen-peroxide oxidoreductase E.C. 1.11.1.6 (1983), Methods Enzym. Anal. , 3rd Ed. (Bergmeyer, H. U. , ed. ), 3, 373-386.
[Chandlee 1983] Chandlee, J.M.; Tsaftaris, A.S.; Scandalios, J.G. Purification and partial characterization of three genetically defined catalases of maize (1983), Plant Sci. Lett., 29, 117-131.
[Jacob 1979a] Jacob, G.S.; Orme-Johnson, W.H. Catalase of Neurospora crassa. 1. Induction, purification, and physical properties (1979), Biochemistry, 18, 2967-2974.
[Miyahara 1978] Miyahara, T.; Takeda, A.; Hachimori, A.; Samejima, T. On the heterogeneity of catalase from goat liver. Purification and characterization (1978), J. Biochem., 84, 1267-1276.
[Schiefer 1976] Schiefer, S.; Teifel, W.; Kindl, H. Plant microbody proteins, I. Purification and characterization of catalase from leaves of Lens culinaris (1976), Hoppe-Seyler's Z. Physiol. Chem., 357, 163-175.
[Switala 2002] Switala, J.; Loewen, P.C. Diversity of properties among catalases (2002), Arch. Biochem. Biophys., 401, 145-154.
[Fiedurek 2003] Fiedurek, J.; Gromada, A.; Slomka, A.; Kornilowicz-Kowalska, T.; Kurek, E.; Melke, J. Catalase activity in arctic microfungi grown at different temperatures (2003), Acta Biol. Hung., 54, 105-112.
[Eremin 2004] Eremin, A.N.; Makarenko, M.V.; Drozhdenyuk, A.P.; Moroz, I.V.; Mikhailova, R.V. Precipitated, coprecipitated, and carbon-mineral sorbents for isolation of extracellular catalase from Penicillium piceum F-648 (2004), Appl. Biochem. Microbiol., 40, 433-440.
[Varnado 2004] Varnado, C.L.; Hertwig, K.M.; Thomas, R.; Roberts, J.K.; Goodwin, D.C. Properties of a novel periplasmic catalase-peroxidase from Escherichia coli O157:H7 (2004), Arch. Biochem. Biophys., 421, 166-174.
[Ogawa 2004] Ogawa, J.; Sulistyaningdyah, W.T.; Li, Q.S.; Tanaka, H.; Xie, S.X.; Kano, K.; Ikeda, T.; Shimizu, S. Two extracellular proteins with alkaline peroxidase activity, a novel cytochrome c and a catalase-peroxidase, from Bacillus sp. No.13 (2004), Biochim. Biophys. Acta, 1699, 65-75.
[Thompson 2003] Thompson, V.S.; Schaller, K.D.; Apel, W.A. Purification and characterization of a novel thermo-alkali-stable catalase from Thermus brockianus (2003), Biotechnol. Prog., 19, 1292-1299.
[Chauvatcharin 2003] Chauvatcharin, N.; Vattanaviboon, P.; Switala, J.; Loewen, P.C.; Mongkolsuk, S. Cloning and characterization of katA, encoding the major monofunctional catalase from Xanthomonas campestris pv. phaseoli and characterization of the encoded catalase KatA (2003), Curr. Microbiol., 46, 83-87.
[Monti 2003] Monti, D.; Baldaro, E.; Riva, S. Separation and characterization of two catalase activities isolated from the yeast Trigonopsis variabilis (2003), Enzyme Microb. Technol., 32, 596-605.
[Ro 2003] Ro, Y.T.; Lee, H.I.; Kim, E.J.; Koo, J.H.; Kim, E.; Kim, Y.M. Purification, characterization, and physiological response of a catalase-peroxidase in Mycobacterium sp. strain JC1 DSM 3803 grown on methanol (2003), FEMS Microbiol. Lett., 226, 397-403.
[Harris 2003] Harris, A.G.; Hazell, S.L. Localisation of Helicobacter pylori catalase in both the periplasm and cytoplasm, and its dependence on the twin-arginine target protein, KapA, for activity (2003), FEMS Microbiol. Lett., 229, 283-289.
[Amo 2002] Amo, T.; Atomi, H.; Imanaka, T. Unique presence of a manganese catalase in a hyperthermophilic archaeon, Pyrobaculum calidifontis VA1 (2002), J. Bacteriol., 184, 3305-3312.
[Moreira 2004] Moreira, S.F.; Bailao, A.M.; Barbosa, M.S.; Jesuino, R.S.; Felipe, M.S.; Pereira, M.; de Almeida Soares, C.M. Monofunctional catalase P of Paracoccidioides brasiliensis: identification, characterization, molecular cloning and expression analysis (2004), Yeast, 21, 173-182.
[Gebicka 2004] Gebicka, L.; Jurgas-Grudzinska, M. Activity and stability of catalase in nonionic micellar and reverse micellar systems (2004), Z. Naturforsch. C, 59, 887-891.
[Brown 1995] Brown, S.M.; Howell, M.L.; Vasil, M.L.; et al. Cloning and characterization of the katB gene of Pseudomonas aeruginosa encoding a hydrogen peroxide-inducible catalase: purification of KatB, cellular localization, and demonstration that it is essential for optimal resistance to hydrogen peroxide (1995), J. Bacteriol., 177, 6536-6544.
[Kang 2006] Kang, Y.S.; Lee, D.H.; Yoon, B.J.; Oh, D.C. Purification and characterization of a catalase from photosynthetic bacterium Rhodospirillum rubrum S1 grown under anaerobic conditions (2006), J. Microbiol., 44, 185-191.
[Tayefi-Nasrabadi 2008a] Tayefi-Nasrabadi, H. Catalytic properties of three catalases from kohlrabi (Brassica oleracea gongylodes) (2008), Afr. J. Biotechnol., 7, 472-475.
[Sutay Kocabas 2008] Sutay Kocabas, D.; Bakir, U.; Phillips, S.E.; McPherson, M.J.; Ogel, Z.B. Purification, characterization, and identification of a novel bifunctional catalase-phenol oxidase from Scytalidium thermophilum (2008), Appl. Microbiol. Biotechnol., 79, 407-415.
[Shi 2008] Shi, X.; Feng, M.; Zhao, Y.; Guo, X.; Zhou, P. Overexpression, purification and characterization of a recombinant secretary catalase from Bacillus subtilis (2008), Biotechnol. Lett., 30, 181-186.
[Kim 2008] Kim, B.Y.; Kim, H.J.; Lee, K.S.; Seo, S.J.; Jin, B.R. Catalase from the white-spotted flower chafer, Protaetia brevitarsis: cDNA sequence, expression, and functional characterization (2008), Comp. Biochem. Physiol. B, 149, 183-190.
[Charalabous 2007] Charalabous, P.; Risk, J.M.; Jenkins, R.; Birss, A.J.; Hart, C.A.; Smalley, J.W. Characterization of a bifunctional catalase-peroxidase of Burkholderia cenocepacia (2007), FEMS Immunol. Med. Microbiol., 50, 37-44.
[Ekanayake 2008] Ekanayake, P.M.; De Zoysa, M.; Kang, H.S.; Wan, Q.; Jee, Y.; Lee, Y.H.; Kim, S.J.; Lee, J. Cloning, characterization and tissue expression of disk abalone (Haliotis discus discus) catalase (2008), Fish Shellfish Immunol., 24, 267-278.
[Lee 2007] Lee, D.H.; Oh, D.C.; Oh, Y.S.; Malinverni, J.C.; Kukor, J.J.; Kahng, H.Y. Cloning and characterization of monofunctional catalase from photosynthetic bacterium Rhodospirillum rubrum S1 (2007), J. Microbiol. Biotechnol., 17, 1460-1468.
[Blackman 2008] Blackman, L.M.; Hardham, A.R. Regulation of catalase activity and gene expression during Phytophthora nicotianae development and infection of tobacco (2008), Mol. Plant Pathol., 9, 495-510.
[DeJong 2007] DeJong, R.J.; Miller, L.M.; Molina-Cruz, A.; Gupta, L.; Kumar, S.; Barillas-Mury, C. Reactive oxygen species detoxification by catalase is a major determinant of fecundity in the mosquito Anopheles gambiae (2007), Proc. Natl. Acad. Sci. USA, 104, 2121-2126.
[Eremin 2008] Eremin, A.; Moroz, I.; Mikhailova, R. Use of cadmium hydroxide gel for isolation of extracellular catalases from Penicillium piceum and characterization of purified enzymes (2008), Appl. Biochem. Microbiol., 44, 590-599.
[Wang 2008] Wang, W.; Sun, M.; Liu, W.; Zhang, B. Purification and characterization of a psychrophilic catalase from Antarctic Bacillus (2008), Can. J. Microbiol., 54, 823-828.
[Chagas 2008] Chagas, R.F.; Bailao, A.M.; Pereira, M.; Winters, M.S.; Smullian, A.G.; Deepe, G.S.; de Almeida Soares, C.M. The catalases of Paracoccidioides brasiliensis are differentially regulated: protein activity and transcript analysis (2008), Fungal Genet. Biol., 45, 1470-1478.
[Tayefi-Nasrabadi 2008b] Tayefi-Nasrabadi, H. Some biochemical properties of catalase from kohlrabi (Brassica oleracea gongylodes) (2008), J. Biol. Sci., 8, 649-653.
[Jeoung 2007] Jeoung, J.H.; Pippig, D.A.; Martins, B.M.; Wagener, N.; Dobbek, H. HTHP: a novel class of hexameric, tyrosine-coordinated heme proteins (2007), J. Mol. Biol., 368, 1122-1131.
[Alptekin 2009] Alptekin, O.; Tuekel, S.; Yildirim, D.; Alagoez, D. Characterization and properties of catalase immobilized onto controlled pore glass and its application in batch and plug-flow type reactors (2009), J. Mol. Catal. B, 58, 124-131.
[Calandrelli 2008] Calandrelli, V.; Gambacorta, A.; Romano, I.; Carratore, V.; Lama, L. A novel thermo-alkali stable catalase-peroxidase from Oceanobacillus oncorhynchi subsp. incaldaniensis: Purification and characterization (2008), World J. Microbiol. Biotechnol., 24, 2269-2275.
[Zeng 2011] Zeng, H.W.; Cai, Y.J.; Liao, X.R.; Zhang, F.; Zhang, D.B. Production, characterization, cloning and sequence analysis of a monofunctional catalase from Serratia marcescens SYBC08 (2011), J. Basic Microbiol., 51, 205-214.
[Chagas 2010] Chagas, R.F.; Bailao, A.M.; Fernandes, K.F.; Winters, M.S.; Pereira, M.; Soares, C.M. Purification of Paracoccidioides brasiliensis catalase P: subsequent kinetic and stability studies (2010), J. Biochem., 147, 345-351.
[Yamaguchi 2011] Yamaguchi, H.; Sugiyama, K.; Hosoya, M.; Takahashi, S.; Nakayama, T. Gene cloning and biochemical characterization of a catalase from Gluconobacter oxydans (2011), J. Biosci. Bioeng., 111, 522-527.
[Alptekin 2010] Alptekin, O.; Tuekel, S.; Yildirim, D.; Alagoez, D. Immobilization of catalase onto Eupergit C and its characterization (2010), J. Mol. Catal. B, 64, 177-183.
[Yuzugullu 2013] Yuzugullu, Y.; Trinh, C.H.; Fairhurst, L.; Ogel, Z.B.; McPherson, M.J.; Pearson, A.R. Investigating the active centre of the Scytalidium thermophilum catalase (2013), Acta Crystallogr. Sect. D, 69, 369-375.
[Preety 2014] Preety, S.C.; Hooda, V. Immobilization and kinetics of catalase on calcium carbonate nanoparticles attached epoxy support (2014), Appl. Biochem. Biotechnol., 172, 115-130.
[Rahi 2011] Rahi, A.; Rehan, M.; Garg, R.; Tripathi, D.; Lynn, A.M.; Bhatnagar, R. Enzymatic characterization of catalase from Bacillus anthracis and prediction of critical residues using information theoretic measure of relative entropy (2011), Biochem. Biophys. Res. Commun., 411, 88-95.
[Hilbers 2013] Hilbers, F.; von der Hocht, I.; Ludwig, B.; Michel, H. True wild type and recombinant wild type cytochrome c oxidase from Paracoccus denitrificans show a 20-fold difference in their catalase activity (2013), Biochim. Biophys. Acta, 1827, 319-327.
[Krych 2013] Krych, J.; Gebicka, L. Catalase is inhibited by flavonoids (2013), Int. J. Biol. Macromol., 58, 148-153.
[Wang 2013] Wang, M.; Wang, L.; Zhou, Z.; Gao, Y.; Wang, L.; Shi, X.; Gai, Y.; Mu, C.; Song, L. The molecular characterization of a catalase from Chinese mitten crab Eriocheir sinensis (2013), Int. J. Immunogenet., 40, 230-240.
[Kimoto 2012] Kimoto, H.; Yoshimune, K.; Matsuyma, H.; Yumoto, I. Characterization of catalase from psychrotolerant Psychrobacter piscatorii T-3 exhibiting high catalase activity (2012), Int. J. Mol. Sci., 13, 1733-1746.
[Ray 2012] Ray, M.; Mishra, P.; Das, P.; Sabat, S.C. Expression and purification of soluble bio-active rice plant catalase-A from recombinant Escherichia coli (2012), J. Biotechnol., 157, 12-19.
[Kandukuri 2012] Kandukuri, S.S.; Noor, A.; Ranjini, S.S.; Vijayalakshmi, M.A. Purification and characterization of catalase from sprouted black gram (Vigna mungo) seeds (2012), J. Chromatogr. B, 889-890, 50-54.
[Tuekel 2013] Tuekel, S.; Huerrem, F.; Yildirim, D.; Alptekin, A. Preparation of crosslinked enzyme aggregates (CLEA) of catalase and its characterization (2013), J. Mol. Catal. B, 97, 252-257.
[Nabizadeh 2011] Nabizadeh, P.; Jagadeesh Kumar, T. Fat body catalase activity as a biochemical index for the recognition of thermotolerant breeds of mulberry silkworm, Bombyx mori L. (2011), J. Therm. Biol., 36, 1-6.
[Hayashi 2013] Hayashi, K.; Maekawa, I.; Tanaka, K.; Ijyuin, S.; Shiwa, Y.; Suzuki, I.; Niimura, Y.; Kawasaki, S. Purification and characterization of oxygen-inducible haem catalase from oxygen-tolerant Bifidobacterium asteroides (2013), Microbiology, 159, 89-95.
[Chen 2012] Chen, P.; Li, J.; Liu, P.; Gao, B.; Wang, Q.; Li, J. cDNA cloning, characterization and expression analysis of catalase in swimming crab Portunus trituberculatus: cDNA cloning and expression analysis of catalase gene of Portunus trituberculatus (2012), Mol. Biol. Rep., 39, 9979-9987.
[Andre 2013] Andre, C.; Kim, S.W.; Yu, X.H.; Shanklin, J. Fusing catalase to an alkane-producing enzyme maintains enzymatic activity by converting the inhibitory byproduct H2O2 to the cosubstrate O2 (2013), Proc. Natl. Acad. Sci. USA, 110, 3191-3196.
[Cantemir 2013] Cantemir, A.; Raducan, A.; Puiu, M.; Oancea, D. Kinetics of thermal inactivation of catalase in the presence of additives (2013), Process Biochem., 48, 471-477.
[Pei 2017] Pei, J.; Wang, H.; Wu, L.; Xia, S.; Xu, C.; Zheng, B.; Li, T.; Jiang, Y. Biochemical characterization of a catalase from Vibrio vulnificus, a pathogen that causes gastroenteritis (2017), Acta Biochim. Pol., 64, 543-549 .
[Fu 2014] Fu, X.; Wang, W.; Hao, J.; Zhu, X.; Sun, M. Purification and characterization of catalase from marine bacterium Acinetobacter sp. YS0810 (2014), BioMed Res. Int., 2014, 409626 .
[Jia 2016] Jia, X.; Chen, J.; Lin, C.; Lin, X. Cloning, expression, and characterization of a novel thermophilic monofunctional catalase from Geobacillus sp. CHB1 (2016), BioMed Res. Int., 2016, 7535604 .
[Yu 2016] Yu, Z.; Zheng, H.; Zhao, X.; Li, S.; Xu, J.; Song, H. High level extracellular production of a recombinant alkaline catalase in E. coli BL21 under ethanol stress and its application in hydrogen peroxide removal after cotton fabrics bleaching (2016), Biores. Technol., 214, 303-310 .
[Mina 2015] Mina, S.; Marot-Leblond, A.; Cimon, B.; Fleury, M.J.; Larcher, G.; Bouchara, J.P.; Robert, R. Purification and characterization of a mycelial catalase from Scedosporium boydii, a useful tool for specific antibody detection in patients with cystic fibrosis (2015), Clin. Vaccine Immunol., 22, 37-45 .
[Jia 2017] Jia, X.; Lin, X.; Tian, Y.; Chen, J.; You, M. High production, purification, biochemical characterization and gene analysis of a novel catalase from the thermophilic bacterium Ureibacillus thermosphaericus FZSF03 (2017), Int. J. Biol. Macromol., 103, 89-98 .
[Wang 1998] Wang, H.; Tokusige, Y.; Shinoyama, H.; Fujii, T.; Urakami, T. Purification and characterization of a thermostable catalase from culture broth of Thermoascus aurantiacus (1998), J. Ferment. Bioeng., 85, 169-173 .
[Dong 2015] Dong, W.; Hou, Y.; Li, S.; Wang, F.; Zhou, J.; Li, Z.; Wang, Y.; Huang, F.; Fu, L.; Huang, Y.; Cui, Z. Purification, cloning, expression, and biochemical characterization of a monofunctional catalase, KatP, from Pigmentiphaga sp. DL-8 (2015), Protein Expr. Purif., 108, 54-61 .